Compound: (11Z,14Z,17Z)-Icosatrienoyl-CoA
KEGG compound C16179
Also called: (11Z,14Z,17Z)-Icosa-11,14,17-trienoyl-CoA

[Properties]
  Formula: C41H68N7O17P3S
  Exact mass: 1055.3605
  Mol weight: 1056.00

[Reactions]
  (11Z,14Z,17Z)-Icosatrienoyl-CoA + H2O <=> CoA + Icosatrienoic acid (R08192, EC 3.1.2.-)
  (11Z,14Z,17Z)-Icosatrienoyl-CoA + Reduced acceptor + Oxygen <=> (5Z,11Z,14Z,17Z)-Icosa-5,11,14,17-tetraenoyl-CoA + Acceptor + 2 H2O (R11058, EC 1.14.19.37)
  (11Z,14Z,17Z)-Icosatrienoyl-CoA + 2 Ferrocytochrome b5 + Oxygen + 2 H+ <=> (8Z,11Z,14Z,17Z)-Icosatetraenoyl-CoA + 2 Ferricytochrome b5 + 2 H2O (R12170, EC 1.14.19.3)

[Pathways]
  Biosynthesis of unsaturated fatty acids (map01040)
  Fatty acid metabolism (map01212)

[Classification]
  Lipids > FA  Fatty acyls > FA07 Fatty esters > FA0705 Fatty acyl CoAs

[Cross-references]
  PubChem: 47205488
  LIPIDMAPS: LMFA07050044
  NIKKAJI: J2.798.563G
